Pathway figure: STAT3 deficiency prevents GVHD in target organs while preserving GVL activity in lymphohematopoietic tissues
Paper: Having it both ways: how STAT3 deficiency blocks graft-versus-host disease while preserving graft-versus-leukemia activity. Joshua D. Brandstadter, et al. J Clin Invest. 2023 Aug 1;133(15):e172251. PMC10378150, F1
Automatic matches of the figure's words to Homo sapiens gene names (unchecked): STAT3, CD4, MYC

Caption: In GVHD target organs, activated T cells undergo metabolic reprogramming to sustain inflammatory T cell responses via the glutathione pathway. However, in the absence of STAT3, PD-1 signaling triggers high levels of Mito-ROS and decreased glutathione synthesis, which inhibits Myc activity and ATP production to impair metabolic reprogramming. These changes lead to T cell dysfunction, limiting T cell expansion and effector functions in target tissues, thus preventing GVHD. The lower abundance of PD-L1 in the spleen and other lymphohematopoietic tissues leads to lower PD-1 signaling, which allows metabolic reprogramming that supports T cell expansion and preserves GVL activity.
